OhcR regulon
Desulfovibrio salexigens DSM 2638, RegPrecise 3

Biological process: Energy metabolism
Regulator family: Fis
Regulator locus tag: Desal_0828
Regulog: OhcR - Desulfovibrionales
Regulator type: Transcription factor
Size: 4 genes in 1 operons
Method: comparative genomics reconstruction; positions are relative to the first gene's start codon

Regulated operons:
Operon Desal_0829-Desal_0830-Desal_0831-ohcC
  Site: ACATGTGTTTAATCATGTGT at -201 (score 5.3)
  Desal_0829: iron-sulfur cluster-binding protein
  Desal_0830: iron-sulfur cluster-binding protein
  Desal_0831: cytochrome c family protein
  ohcC (Desal_0832): Cytochrome B561
